# VTA1
Organism: Homo sapiens

Complexes listed under this subunit:
VTA1 x3 [PDB; PDB:4txp]
IST1, VTA1 [PDB; PDB:4u7e]